Signed pathway graph from BioCarta. Organism: Homo sapiens.

- ErbB3/ubiquitin promotes (+) degradation (process); protein ubiquitination (process)
- Nrdp1/Ubch5 promotes (+) protein ubiquitination (process)
- chloroquine suppresses (-) degradation (process)
- monensin inhibits (-) ERBB3
- neuregulin is released or formed from neuregulin/ErbB3
- neuregulin promotes (+) degradation (process); protein ubiquitination (process)
- neuregulin/ErbB3 is a complex of ERBB3, neuregulin
- neuregulin/ErbB3 activates or gives rise to (+) neuregulin/ErbB3
- neuregulin/ErbB3 promotes (+) protein ubiquitination (process)
- ERBB3 is released or formed from neuregulin/ErbB3

Genes (1): ERBB3

Pathway: neuroregulin receptor degredation protein-1 controls erbb3 receptor recycling